OSBPL3 (oxysterol binding protein-like 3)
Signalling relations curated in SPIKE. Organism: Homo sapiens.

Interacts with: YWHAG (Y2H) [PMID 15324660, 17145710, 17353931]; YWHAB (Y2H) [PMID 15324660, 17145710, 17353931]; SFN [PMID 15778465]